Pathway figure: Effects of Magnolol and Honokiol on Adhesion, Yeast-Hyphal Transition, and Formation of Biofilm by Candida albicans
Paper: Effects of Magnolol and Honokiol on Adhesion, Yeast-Hyphal Transition, and Formation of Biofilm by Candida albicans . Lingmei Sun, et al. PLoS One. 2015;10(2):e0117695. PMC4339376, F10
Possible Homo sapiens genes, matched automatically to the figure's text: TPK1, ECE1, ALS3

Caption: Magnolol or honokiol significantly decreased the expression levels of RAS1, EFG1, TEC1, and CDC35 genes encoding the Ras1-cAMP-Efg1 pathway. In addition, exogenous cAMP restored hyphal formation in the magnolol and honokiol treatment groups. Collectively, these magnolol or honokiol-mediated effects impede the activation of the Ras1-cAMP signaling pathway and ultimately down regulate TEC1 and EFG1 expression thereby inhibiting hyphal growth and biofim formation. HWP1, ECE1, and ALS3 genes which are involved in adherence are also regulated by Efg1.
